Reaction: abieta-8,11,13-triene (MNXM11312) + a reduced two electron carrier (MNXM36) = abieta-7,13-diene (MNXM1997) + Acceptor (MNXM8975)
Not balanced or not checked.
Compounds:
- abieta-8,11,13-triene (MNXM11312; chebi:86062), C20H30, charge 0, SMILES CC(C)C1=CC=C2C(=C1)CC[C@H]1C(C)(C)CCC[C@]21C
- a reduced two electron carrier (MNXM36; metacycM:Donor-H2), H4*, charge 0, SMILES [H][*]([H])([H])[H]
- abieta-7,13-diene (MNXM1997; chebi:30232), C20H32, charge 0, SMILES CC(C)C1=CC2=CC[C@H]3C(C)(C)CCC[C@]3(C)[C@H]2CC1
- Acceptor (MNXM8975; keggC:C00028)

The same reaction in each source database:
- MetaCyc: abieta-7,13-diene + an oxidized electron carrier => abieta-8,11,13-triene + a reduced two electron carrier
- ModelSEED: Abietadiene + Acceptor = dehydroabietadiene + Donor-H2

Names: RXN-8530.c

Source identifiers: MetaCyc RXN-8530, ModelSEED rxn24986
MetaNetX MNXR122360
